Curated chemical-gene interactions, Comparative Toxicogenomics Database
Organism: organism not stated

The compound results in decreased activity of protein:
- IL5 (PMID 12767605)

Compound: sophoricoside (MeSH C120642)
